FAM98B: innate immunity interactions
Curated in InnateDB. Organism: Homo sapiens.

BMI1 interacts with FAM98B (physical association). coimmunoprecipitation, epithelial cell, prostate gland, PMID 24457600; affinity chromatography technology, PMID 24457600